Targeting cancer cell integrins using gold nanorods in photothermal therapy inhibits migration through affecting cytoskeletal proteins
Targeting cancer cell integrins using gold nanorods in photothermal therapy inhibits migration through affecting cytoskeletal proteins. Moustafa R. K. Ali, et al. Proc Natl Acad Sci U S A. 2017 Jul 11;114(28):E5655-E5663. PMC5514737

Key pathways perturbed by AuNRs related to cytoskeleton identified with MetaCore from Thomson Reuters. (Red) Mean up-regulation compared with control; (blue) mean down-regulation compared with control. In the thermometer sign, 1 refers to AuNRs@PEG, 2 refers to AuNRs@PEG+NIR, 3 refers to AuNRs@RGD, and 4 refers to AuNRs@RGD+NIR. The thermometers are filled to various degrees, corresponding to the amount by which the markers were up-regulated or down-regulated. (A) Pathway map of “Cell adhesion_Integrin-mediated cell adhesion and migration.” (B) Pathway map of “Cytoskeleton remodeling_Cytoskeleton remodeling.” (C) Pathway map of “Cytoskeleton remodeling_Regulation of actin cytoskeleton by Rho GTPases.” (D) Pathway map of “Cytoskeleton remodeling_TGF, WNT and cytoskeletal remodeling.”

Automatic matches of the figure's words to Homo sapiens gene names (unchecked): MAPK3, ACTA1, ACTG2, PAK1, RASGRF1, ACTA2, RHOA, RAC1, MAPK1, ACTC1, ACTG1, SRC, DOCK1, PTK2, ARHGAP35, DSTN, ACTB, GPR162, GRB2, CRK, LIMK1, BCAR1, CFL2, WASL, LIMK2, CFL1
